Possible Homo sapiens genes, matched automatically to the figure's text: GRK5, LRRK2, PINK1, AIMP2, GAK, FKBP5, PARP1

Caption: Schematic description of kinase signaling pathways in Parkinson’s disease. PINK1 and LRRK2 are involved in mitochondrial and lysosomal function, and their mutations lead to mitochondrial dysfunction and autophagy defects. These mutations induce typical α-syn aggregation in the form of Lewy bodies and neurites, as well as neuronal loss. The accumulation of PINK1 in the mitochondrial membrane and subsequent recruitment of Parkin can trigger the initiation of mitophagy. LRRK2 mutations failed to phosphorylate AKT and promote cell survival via inhibition of FOXO1, whereas phosphorylated JNK and p38 MAPK, promoting cell death. Activated ASK1 can also phosphorylate MAPKK and subsequent MAPK to form a cascade amplification of signaling, promoting cell death by regulating the activation of JNK and p38. Phosphorylation of α-syn occurs at several sites involving kinases such as CK, PLK, c-Abl, and GRK, contributing to its aggregation and the formation of Lewy bodies, which alters the activity of numerous kinases and triggers neuroinflammation and increased ROS. This figure was created with BioRender.com
Paper: Protein kinases in neurodegenerative diseases: current understandings and implications for drug discovery. Xiaolei Wu, et al. Signal Transduct Target Ther. 2025;10(NA). PMC12056177, F8
Pathway figure: Schematic description of kinase signaling pathways in Parkinson’s disease
